NADPH-dependent methylglyoxal reductase (GRE2, UniProt Q12068)

Organism: Saccharomyces cerevisiae S288C
EC: 1.1.1.283; 1.1.1.265

Reactions catalysed:
Lactaldehyde + NADP <=> Pyruvaldehyde + NADP + Hydrogen Ion

Function:
Catalyzes the irreversible reduction of the cytotoxic compound methylglyoxal (MG) to (S)-lactaldehyde as an alternative to detoxification of MG by glyoxalase I GLO1. MG is synthesized via a bypath of glycolysis from dihydroxyacetone phosphate and is believed to play a role in cell cycle regulation and stress adaptation. Also catalyzes the reduction of isovaleraldehyde to isoamylalcohol. Acts as a suppressor of isoamylalcohol-induced filamentation by modulating the levels of isovaleraldehyde, the signal to which cells respond by filamentation. Also involved in ergosterol metabolism.